A drug

Properties
Formula: C16H23N7O2
Exact mass: 345.1913
Mol weight: 345.40

Efficacy
Antidepressant, Serotonin 5-HT1A receptor agonist

Targets
HTR1A

Pathways of the targets
Neuroactive ligand-receptor interaction (hsa04080)
Serotonergic synapse (hsa04726)

Class
Neuropsychiatric agent
DG01483  5-HT1A-receptor agonist

Name of this drug: Eptapirone (INN)
KEGG drug D02576

Classification
Drug groups > Neuropsychiatric agent > DG01483  5-HT1A-receptor agonist
Target-based classification of drugs > G Protein-coupled receptors > Rhodopsin family > Serotonin > HTR1A

Comment
Buspirone derivative

Cross-references
CAS: 179756-85-5
PubChem: 17396747
LigandBox: D02576
